A KEGG ortholog group

The ortholog described above: blasticidin-S deaminase
KEGG ortholog K06017
Symbol: BSD
EC: 3.5.4.23
